Tinidazole
Homo sapiens, Comparative Toxicogenomics Database, MeSH D014011

Tinidazole results in decreased activity of protein:
- ABCB11 (PMID 24014644)

Interactions in context:
- Tinidazole inhibits the reaction [ABCB11 protein results in increased transport of Taurocholic Acid] (PMID 24014644)
- CYP3A4 protein affects the metabolism of Tinidazole (PMID 12920490)
